Organism: Pseudomonas aeruginosa PAO1
Location: Cytoplasmic
General function: carbon utilization, cellular catabolic process, regulation of transcription, DNA-templated, phosphorelay signal transduction system, positive regulation of glucose transport
Specific function: phosphorelay response regulator activity, DNA binding

Gene Ontology:
Function: phosphorelay response regulator activity; DNA binding
Process: carbon utilization; cellular catabolic process; regulation of transcription, DNA-templated; phosphorelay signal transduction system; positive regulation of glucose transport

Protein: two-component response regulator GltR Transcriptional regulator GltR (gltR, PA3192)